GDP-L-galactose/GDP-D-glucose: hexose 1-phosphate guanylyltransferase
Rhea reaction RHEA:30387

Enzyme classification: EC 2.7.7.69, GDP-L-galactose/GDP-D-glucose: hexose 1-phosphate guanylyltransferase; EC 2.7.7.78, GDP-D-glucose phosphorylase
Equation: GDP-alpha-D-glucose + phosphate = alpha-D-glucose 1-phosphate + GDP + H(+)
Left side:
- GDP-alpha-D-glucose [GDP-α-D-glucose(2−)]: CHEBI:62230; formula C16H23N5O16P2, charge -2; SMILES Nc1nc2c(ncn2[C@@H]2O[C@H](COP(=O)([O-])OP(=O)([O-])O[C@H]3O[C@H](CO)[C@@H](O)[C@H](O)[C@H]3O)[C@@H](O)[C@H]2O)c(=O)[nH]1
- phosphate [hydrogenphosphate]: CHEBI:43474; formula HO4P, charge -2; SMILES O=P([O-])([O-])O
Right side:
- alpha-D-glucose 1-phosphate [α-D-glucose 1-phosphate(2−)]: CHEBI:58601; formula C6H11O9P, charge -2; SMILES O=P([O-])([O-])O[C@H]1O[C@H](CO)[C@@H](O)[C@H](O)[C@H]1O
- GDP [GDP(3−)]: CHEBI:58189; formula C10H12N5O11P2, charge -3; SMILES Nc1nc2c(ncn2[C@@H]2O[C@H](COP(=O)([O-])OP(=O)([O-])[O-])[C@@H](O)[C@H]2O)c(=O)[nH]1
- H(+) [hydron]: CHEBI:15378; formula H, charge 1; SMILES [H+]
Reaction SMILES (left to right): NC1=NC2=C(/N=C\N2[C@@H]2O[C@H](COP(=O)([O-])OP(=O)([O-])O[C@H]3O[C@H](CO)[C@@H](O)[C@H](O)[C@H]3O)[C@@H](O)[C@H]2O)C(=O)N1.O=P([O-])([O-])O>>O=P([O-])([O-])O[C@H]1O[C@H](CO)[C@@H](O)[C@H](O)[C@H]1O.NC1=NC2=C(N=CN2[C@@H]2O[C@H](COP(=O)([O-])OP(=O)([O-])[O-])[C@@H](O)[C@H]2O)C(=O)N1.[H+]
Status: approved, chemically balanced.
Gene Ontology function: GO:0080048 GDP-D-glucose phosphorylase activity
Cross-references: KEGG R09752; MetaCyc RXN-12486

Enzymes curated in Swiss-Prot (8 proteins, 8 organisms):
- Caenorhabditis elegans: mcp-1, GDP-D-glucose phosphorylase 1 (Q5ZR76; experimental; PMID:21507950)
- Homo sapiens (Human): GDPGP1, GDP-D-glucose phosphorylase 1 (Q6ZNW5; experimental; PMID:21507950)
- Bos taurus (Bovine): GDPGP1, GDP-D-glucose phosphorylase 1 (Q5E9T1; by similarity)
- Danio rerio (Zebrafish) (Brachydanio rerio): gdpgp1, GDP-D-glucose phosphorylase 1 (Q08CA1; by similarity)
- Macaca fascicularis (Crab-eating macaque) (Cynomolgus monkey): GDPGP1, GDP-D-glucose phosphorylase 1 (Q8HXE4; by similarity)
- Mus musculus (Mouse): Gdpgp1, GDP-D-glucose phosphorylase 1 (Q3TLS3; by similarity)
- Xenopus laevis (African clawed frog): gdpgp1, GDP-D-glucose phosphorylase 1 (A8E5Y3; by similarity)
- Xenopus tropicalis (Western clawed frog) (Silurana tropicalis): gdpgp1, GDP-D-glucose phosphorylase 1 (Q0V9F1; by similarity)

Literature: PMID:21507950
